MNXR132472: reaction in the MetaNetX namespace

Reaction: Receptor-ligand complex = Vasotocin VT1 receptor + Mesotocin
Not balanced or not checked.
Compounds:
- Receptor-ligand complex (MNXM162321; sabiorkM:29033)
- Vasotocin VT1 receptor (MNXM163003; sabiorkM:29640)
- Mesotocin (MNXM168307; sabiorkM:29641), C43H66N12O12S2, charge 0, SMILES CC[C@H](C)[C@@H]1N=C(O)[C@H](CC2=CC=C(O)C=C2)N=C(O)[C@@H](N)CSSC[C@@H](C(=O)N2CCC[C@H]2C(O)=N[C@H](C(O)=NCC(=N)O)[C@@H](C)CC)N=C(O)[C@H](CC(=N)O)N=C(O)[C@H](CCC(=N)O)N=C1O

The same reaction in each source database:
- SABIO-RK 13931: Vasotocin VT1 receptor + Mesotocin = Receptor-ligand complex
